30-hydroxy-11-oxo-beta-amyrin (cpd23987) in ModelSEED biochemistry

formula C30H48O3, charge 0, mass 456.0; SMILES CC1(C)C2CC[C@]3(C)C(C(=O)C=C4C5C[C@@](C)(CO)CC[C@]5(C)CC[C@]43C)[C@@]2(C)CC[C@@H]1O; InChIKey JCGXIYQLRYPHDG-ZBYJLJTQSA-N

MetaCyc CPD-13670

Formed in:
- O2 + Reduced flavin + 11-Oxo-beta-amyrin <=> H2O + H+ + Flavin + 30-hydroxy-11-oxo-beta-amyrin (rxn42128)
- O2 + Reduced flavin + 11alpha,30-dihydroxy-beta-amyrin <=> 2 H2O + H+ + Flavin + 30-hydroxy-11-oxo-beta-amyrin (rxn47393)
Consumed in:
- O2 + Reduced flavin + 30-hydroxy-11-oxo-beta-amyrin <=> 2 H2O + H+ + Flavin + glycyrrhetaldehyde (rxn44026)